GNB2 (guanine nucleotide binding protein (G protein), beta polypeptide 2)
Signalling relations curated in SPIKE. Organism: Homo sapiens.

- Member of: G-beta proteins (family)
- Upstream: WNT-FZ activates (+) GNB2 by physical interaction [Jung 2009, PMID 19561403]
- Downstream: GNB2 inhibits (-) DVL1 by physical interaction [Jung 2009, PMID 19561403]
- Interacts with: TRAF6 (Y2H) [PMID 17145710]; DVL1 [PMID 19561403]; RIPK3 (Y2H) [PMID 14743216, 17145710]; IKBKE (Y2H) [PMID 17145710]; MAP3K3 (Y2H) [PMID 14743216, 17145710]; MTNR1B (Y2H) [PMID 17145710]; CAPNS1 (IP) [PMID 16169070]